Molybdopterin biosynthesis in Clostridium perfringens (strain SM101 / Type A)

Class: Cofactor biosynthesis

Member: GTP 3',8-cyclase, gene moaA (CPR_1760), UniProt Q0SS32, EC 4.1.99.22
  GTP + AH2 + S-adenosyl-L-methionine = (8S)-3',8-cyclo-7,8-dihydroguanosine 5'-triphosphate + 5'-deoxyadenosine + L-methionine + A + H(+) [RHEA:49576]
  Cofactors: [4Fe-4S] cluster
  Evidence for the pathway: by sequence model
Member: Cyclic pyranopterin monophosphate synthase, gene moaC (CPR_2052), UniProt Q0SR96, EC 4.6.1.17
  (8S)-3',8-cyclo-7,8-dihydroguanosine 5'-triphosphate = cyclic pyranopterin phosphate + diphosphate [RHEA:49580]
  Evidence for the pathway: by sequence model
